Causal activity model. Organism: Homo sapiens.

1. lysophospholipase C activity, enabled by GDPD2 [PMID 32917725]
   2-arachidonoyl-sn-glycero-3-phospho-(1D-myo-inositol)(1−) (located in extracellular region) => 2-arachidonoylglycerol (located in extracellular region) [PMID 32917725]
   occurs in: plasma membrane (part of osteoblast) [PMID 32917725]
   part of: positive regulation of osteoblast differentiation [GO_REF:0000024]

2. G protein-coupled receptor activity, enabled by GPR55 [PMID 32917725]
   occurs in: plasma membrane (part of osteoblast) [PMID 12933806]
   part of: G protein-coupled receptor signaling pathway [PMID 32917725]
   small-molecule activator (+): 2-arachidonoyl-sn-glycero-3-phospho-(1D-myo-inositol)(1−) (located in extracellular region)

3. cannabinoid receptor activity, enabled by CNR2 [PMID 32917725]
   occurs in: plasma membrane (part of osteoblast) [PMID 32917725]
   part of: cannabinoid signaling pathway (part of positive regulation of osteoblast differentiation) [PMID 32917725]
   small-molecule activator (+): 2-arachidonoylglycerol (located in extracellular region)

Gene products: CNR2, GDPD2, GPR55

Model: GDPD2 regulates different cannabinoid receptors (Human)
Based on PMID: 32917725 fig 9